Bendamustine hydrochloride (JAN/USAN)
KEGG drug D07085
Also called: Treanda (TN); Ribomustin (TN)

## Properties
Formula: C16H21Cl2N3O2. HCl
Exact mass: 393.0778
Mol weight: 394.72

## Efficacy
Antineoplastic, Alkylating agent

## Diseases
Chronic lymphocytic leukemia
Non-Hodgkin lymphoma

## Targets
DNA

## Class
Antineoplastic
DG01677  Alkylating agent
DG01678  Nitrogen mustard analog

## Classification
Anatomical Therapeutic Chemical (ATC) classification > L ANTINEOPLASTIC AND IMMUNOMODULATING AGENTS > L01 ANTINEOPLASTIC AGENTS > L01A ALKYLATING AGENTS > L01AA Nitrogen mustard analogues > L01AA09 Bendamustine
USP drug classification > Antineoplastics > Alkylating Agents > Nitrogen Mustards > Bendamustine
Therapeutic category of drugs in Japan > 4  Agents affecting cellular function > 42  Antineoplastics > 421  Alkylating agents > 4219  Others
Drug groups > Antineoplastic > DG01677  Alkylating agent > DG01678  Nitrogen mustard analog > DG00678  Bendamustine
New drug approvals in the USA [br08319.html] > New molecular entities and new therapeutic biological products
New drug approvals in Japan [br08318.html] > Drugs with new active ingredients
New drug approvals in the USA, Europe and Japan [br08328.html] > Approval dates by FDA, EMA and PMDA

## Comment
Therapeutic category: 4219
ATC code: L01AA09
Chemical structure group: DG00678
Product (DG00678): D07085<JP/US> D11661<JP>

## Cross-references
CAS: 3543-75-7
PubChem: 51091427
LigandBox: D07085
J-GLOBAL: J327.616C
